Organism: Pseudomonas aeruginosa PAO1
Location: Unknown
General function: protein secretion

## Gene Ontology
Process: protein secretion

Protein: hypothetical protein (PA2633)